lbhl (ZFIN:ZDB-GENE-030131-7637)
Organism: Danio rerio
Type: Gene Ontology causal activity model

Annotated activities:
- lbhl acts causally upstream of or within retina development in camera-type eye [PMID 25999792]
- lbhl acts causally upstream of or within regulation of gene expression [PMID 25999792]